Causal activity model. Organism: Danio rerio.

1. activity of adcy6a [mutant phenotype: PMID 39347817]
   is causally upstream of or within regulation of heart morphogenesis [mutant phenotype: PMID 39347817]

2. activity of adcy6b [mutant phenotype: PMID 39347817]
   is causally upstream of or within regulation of heart morphogenesis [mutant phenotype: PMID 39347817]

Gene products: adcy6a, adcy6b

Model: Regulation of heart morphogenesis enabled by adcy6a and adcy6b Drer